Glycine biosynthesis in Staphylococcus haemolyticus (strain JCSC1435)

Class: Amino-acid biosynthesis

Sub-pathway: glycine from L-serine
Step 1 of 1: Serine hydroxymethyltransferase, gene glyA (SH0922), UniProt Q4L7Z4, EC 2.1.2.1
  (6R)-5,10-methylene-5,6,7,8-tetrahydrofolate + glycine + H2O = (6S)-5,6,7,8-tetrahydrofolate + L-serine [RHEA:15481]
  Cofactors: pyridoxal 5'-phosphate
  Location: Cytoplasm
  Function: Catalyzes the reversible interconversion of serine and glycine with tetrahydrofolate (THF) serving as the one-carbon carrier. This reaction serves as the major source of one-carbon groups required for the biosynthesis of purines, thymidylate, methionine, and other important biomolecules. Also exhibits THF-independent aldolase activity toward beta-hydroxyamino acids, producing glycine and aldehydes, via a retro-aldol mechanism.
  Evidence for the pathway: by sequence model
